Tcra-J (MGI:MGI:98555)
Organism: Mus musculus
Type: Gene Ontology causal activity model

Annotated activities:
- Tcra-J acts causally upstream of or within response to protozoan [mutant phenotype: PMID 15618153]